# benzylsuccinate CoA-transferase BbsF subunit
KEGG ortholog K07544
Symbol: bbsF
EC: 2.8.3.15

Reactions catalysed
Benzylsuccinate + Succinyl-CoA <=> Benzylsuccinyl-CoA + Succinate (R05588)

Pathways
Toluene degradation (map00623)
Metabolic pathways (map01100)
Microbial metabolism in diverse environments (map01120)
Degradation of aromatic compounds (map01220)

Modules
Toluene degradation, anaerobic, toluene => benzoyl-CoA (M00418)

Functional classification
Enzymes > 2. Transferases > 2.8  Transferring sulfur-containing groups > 2.8.3  CoA-transferases > 2.8.3.15  succinyl-CoA:(R)-benzylsuccinate CoA-transferase

Cross-references
GO: 0018728

References
Leuthner B and Heider J. Anaerobic toluene catabolism of Thauera aromatica: the bbs operon codes for enzymes of beta oxidation of the intermediate benzylsuccinate. J Bacteriol 182:272-7 (2000) doi:10.1128/JB.182.2.272-277.2000
